Reaction: NADP+ + 2-Dehydro-D-gluconate <-> NADPH + H+ + 2-Dehydro-L-idonate (SABIO-RK)

Corynebacterium sp.: 2,5-didehydrogluconate reductase (2-dehydro-L-gulonate-forming) (EC 1.1.1.346).
  H+ + 2-Dehydro-L-idonate + NADPH => 2-Dehydro-D-gluconate + NADP+; recombinant; kcat 8.4 s^-1, Km(2-Dehydro-L-idonate) 0.0312 M
Corynebacterium sp.: 2,5-didehydrogluconate reductase (2-dehydro-L-gulonate-forming) (EC 1.1.1.346), dkgA (P06632). Source: Crystal structure of 2,5-diketo-D-gluconic acid reductase A complexed with NADPH at 2.1-A resolution (PMID 9618487).
  H+ + 2-Dehydro-L-idonate + NADPH => NADP+ + 2-Dehydro-D-gluconate
  values for wildtype: Km(2-Dehydro-L-idonate) 0.0312 M, kcat(2-Dehydro-L-idonate) 8.4 s^-1
  values for mutant F22Y: Km(2-Dehydro-L-idonate) 1.23e-05 M, kcat(2-Dehydro-L-idonate) 8.4 s^-1
  values for mutant Q192R: Km(2-Dehydro-D-gluconate) 0.11 M, kcat(2-Dehydro-D-gluconate) 51 s^-1